Candidate Mus musculus genes, from OCR of the figure and alias matching: Fasl, Fas, Bax

Caption: Proposed model of p,p′-DDE-induced signaling pathways leading to apoptosis. ROS generation might play a critical role in the initiation of p,p′-DDE-induced apoptosis of Sertoli cells through two mechanisms, one was the mitochondria-mediated pathway including elevation of ROS, decrease in ΔΨm along with the cytochrome c release from mitochondria into the cytosol, and activation of the caspase-9 and -3 in our previous study; and the other was the elevation of ROS, which resulted in activation of NF-κB, expression of FasL and triggered FasL-dependent pathway (FasL/caspase-8/-3 signaling module) in our present study.
Paper: p,p′-DDE Induces Apoptosis of Rat Sertoli Cells via a FasL-Dependent Pathway. Yuqin Shi, et al. J Biomed Biotechnol. 2009;2009:181282. PMC2717566, F7
Pathway figure: Proposed model of  p,p′-DDE-induced signaling pathways leading to apoptosis
